GPR162 (Homo sapiens): relations recorded in Comparative Toxicogenomics Database
Gene-to-gene relations here were derived automatically, often by joining two papers through a shared chemical. They need not mean that one gene acts on the other.

GPR162 has its expression controlled by TGFB1 [PMID 30165855]; TP53 [PMID 19363521].
GPR162 is affected by 17beta-estradiol [PMID 30165855]; 2-methylcholine [PMID 21179406]; 4,4'-sulfonyldiphenol [PMID 31601247]; 5-aza-2'-deoxycytidine [PMID 19363521]; CGP 52608 [PMID 28238834]; N(alpha)-methyl-L-tryptophan [PMID 31054353]; aflatoxin B1 [PMID 27153756]; aristolochic acid A [PMID 33212167]; benzo[a]pyrene [PMID 20064835, 27901495]; bisphenol A [PMID 25181051, 30816183, 31715268, 32156529, 32528016, 34947998]; butan-1-ol [PMID 29432896]; ethanol [PMID 29432896]; lead(0) [PMID 28903495]; paracetamol [PMID 22230336, 33387578]; pentanal [PMID 26079696]; urethane [PMID 28818685].
GPR162 is in a complex with RORA.